L-histidine biosynthesis in Campylobacter jejuni (strain RM1221)

Class: Amino-acid biosynthesis

Sub-pathway: L-histidine from 5-phospho-alpha-D-ribose 1-diphosphate
Step 1 of 9: ATP phosphoribosyltransferase, gene hisG (CJE1769), UniProt Q5HSJ4, EC 2.4.2.17
  1-(5-phospho-beta-D-ribosyl)-ATP + diphosphate = 5-phospho-alpha-D-ribose 1-diphosphate + ATP [RHEA:18473]
  Cofactors: Mg(2+)
  Regulation: Feedback inhibited by histidine.
  Location: Cytoplasm
  Function: Catalyzes the condensation of ATP and 5-phosphoribose 1-diphosphate to form N'-(5'-phosphoribosyl)-ATP (PR-ATP). Has a crucial role in the pathway because the rate of histidine biosynthesis seems to be controlled primarily by regulation of HisG enzymatic activity.
  Evidence for the pathway: by sequence model
Step 4 of 9: 1-(5-phosphoribosyl)-5-[(5-phosphoribosylamino)methylideneamino] imidazole-4-carboxamide isomerase, gene hisA (CJE1773), UniProt Q5HSJ0, EC 5.3.1.16
  1-(5-phospho-beta-D-ribosyl)-5-[(5-phospho-beta-D-ribosylamino)methylideneamino]imidazole-4-carboxamide = 5-[(5-phospho-1-deoxy-D-ribulos-1-ylimino)methylamino]-1-(5-phospho-beta-D-ribosyl)imidazole-4-carboxamide [RHEA:15469]
  Location: Cytoplasm
  Evidence for the pathway: by sequence model
Step 5 of 9: Imidazole glycerol phosphate synthase subunit HisF, gene hisF (CJE1775), UniProt Q5HSI8, EC 4.3.2.10
  5-[(5-phospho-1-deoxy-D-ribulos-1-ylimino)methylamino]-1-(5-phospho-beta-D-ribosyl)imidazole-4-carboxamide + L-glutamine = D-erythro-1-(imidazol-4-yl)glycerol 3-phosphate + 5-amino-1-(5-phospho-beta-D-ribosyl)imidazole-4-carboxamide + L-glutamate + H(+) [RHEA:24793]
  Location: Cytoplasm
  Evidence for the pathway: by sequence model
Step 5 of 9: Imidazole glycerol phosphate synthase subunit HisH 1, gene hisH1 (CJE1510), UniProt Q5HT90, EC 4.3.2.10, 3.5.1.2
  5-[(5-phospho-1-deoxy-D-ribulos-1-ylimino)methylamino]-1-(5-phospho-beta-D-ribosyl)imidazole-4-carboxamide + L-glutamine = D-erythro-1-(imidazol-4-yl)glycerol 3-phosphate + 5-amino-1-(5-phospho-beta-D-ribosyl)imidazole-4-carboxamide + L-glutamate + H(+) [RHEA:24793]
  L-glutamine + H2O = L-glutamate + NH4(+) [RHEA:15889]
  Location: Cytoplasm
  Evidence for the pathway: by sequence model
Step 5 of 9: Imidazole glycerol phosphate synthase subunit HisH 2, gene hisH2 (CJE1772), UniProt Q5HSJ1, EC 4.3.2.10, 3.5.1.2
  5-[(5-phospho-1-deoxy-D-ribulos-1-ylimino)methylamino]-1-(5-phospho-beta-D-ribosyl)imidazole-4-carboxamide + L-glutamine = D-erythro-1-(imidazol-4-yl)glycerol 3-phosphate + 5-amino-1-(5-phospho-beta-D-ribosyl)imidazole-4-carboxamide + L-glutamate + H(+) [RHEA:24793]
  L-glutamine + H2O = L-glutamate + NH4(+) [RHEA:15889]
  Location: Cytoplasm
  Function: IGPS catalyzes the conversion of PRFAR and glutamine to IGP, AICAR and glutamate. The HisH subunit provides the glutamine amidotransferase activity that produces the ammonia necessary to HisF for the synthesis of IGP and AICAR.
  Evidence for the pathway: by sequence model
Step 6 of 9: Histidine biosynthesis bifunctional protein HisB, gene hisB (CJE1771), UniProt Q5HSJ2, EC 3.1.3.15, 4.2.1.19
  D-erythro-1-(imidazol-4-yl)glycerol 3-phosphate = 3-(imidazol-4-yl)-2-oxopropyl phosphate + H2O [RHEA:11040]
  L-histidinol phosphate + H2O = L-histidinol + phosphate [RHEA:14465]
  Cofactors: Mg(2+), Zn(2+)
  Location: Cytoplasm
  Evidence for the pathway: by sequence model
Step 7 of 9: Histidinol-phosphate aminotransferase, gene hisC (CJE0362), UniProt Q5HWF4, EC 2.6.1.9
  L-histidinol phosphate + 2-oxoglutarate = 3-(imidazol-4-yl)-2-oxopropyl phosphate + L-glutamate [RHEA:23744]
  Cofactors: pyridoxal 5'-phosphate
  Evidence for the pathway: by sequence model
Step 8 of 9: Histidine biosynthesis bifunctional protein HisB, gene hisB (CJE1771), UniProt Q5HSJ2, EC 3.1.3.15, 4.2.1.19
  D-erythro-1-(imidazol-4-yl)glycerol 3-phosphate = 3-(imidazol-4-yl)-2-oxopropyl phosphate + H2O [RHEA:11040]
  L-histidinol phosphate + H2O = L-histidinol + phosphate [RHEA:14465]
  Cofactors: Mg(2+), Zn(2+)
  Location: Cytoplasm
  Evidence for the pathway: by sequence model
Step 9 of 9: Histidinol dehydrogenase, gene hisD (CJE1770), UniProt Q5HSJ3, EC 1.1.1.23
  L-histidinol + 2 NAD(+) + H2O = L-histidine + 2 NADH + 3 H(+) [RHEA:20641]
  Cofactors: Zn(2+)
  Function: Catalyzes the sequential NAD-dependent oxidations of L-histidinol to L-histidinaldehyde and then to L-histidine.
  Evidence for the pathway: by sequence model
